Methylation pathways
Organism: Bos taurus. WikiPathways WP992.
This pathway was inferred from Homo sapiens pathway WP704 with a 88.0% conversion rate.
Classified as: protein modification pathway

This pathway describes the addition of methyl groups to small molecules. SAM, S-Adenosyl methionine, is utilized as a methyl donor and SAH is produced. This process is important in drug metabolism.

Interactions (the order is not curated; it follows the arrows of the diagram):
1. ATP -> Phosphate
2. L-Methionine -> S-Adenosylmethionine (promoted by MAT1A:MAT2A:MAT2B complex)
3. L-Methionine -> S-Adenosylmethionine
4. S-Adenosylmethionine -> S-Adenosylhomocysteine
5. Substrate -> O-methylated substrate (promoted by COMT)
6. Substrate -> N-methylated substrate (promoted by PNMT:HNMT:INMT:NNMT complex)
7. Substrate -> S-methylated substrate (promoted by TPMT)

Genes and proteins (9): MAT1A, MAT2A, TPMT, PNMT, MAT2B, HNMT, INMT, NNMT, COMT

Metabolites: N-methylated substrate, Phosphate, S-Adenosylhomocysteine, S-methylated substrate, Substrate, O-methylated substrate, S-Adenosylmethionine, ATP, L-Methionine

Diagram labels: SAM synthesis (co-substrate); O-methylation; N-methylation; S-methylation
References:
- Testa B et al. (2008) The biochemistry of drug metabolism--an introduction: part 4. reactions of conjugation and their enzymes. Chem Biodivers. PMID 19035562
- Weinshilboum RM (2006) Pharmacogenomics: catechol O-methyltransferase to thiopurine S-methyltransferase. Cell Mol Neurobiol. PMID 16807786